Ouabain
Homo sapiens, Comparative Toxicogenomics Database, MeSH D010042

Ouabain results in decreased expression of mRNA:
- CAV1, CCND1, CDH2, EDN1, ETS1, FN1, ILK, ITGAV, JUN, LEF1, LIMK1, MMP13, MMP2, MRAS, MRTFA, MYLK, NECTIN3, NEFL, NRAS, PLAUR, PLCG1, RAF1, RASGRF1, RGS2, SGK1, SMAD4, SOS2, SPHK1, TGFB1, TGFB2, TGFB3, TLN1, TLN2 (PMID 28795476)
- ARAF, ARIH1, BAHD1, CCDC14, DDOST, HNRNPDL, NPC2, PPT2, PTPN2, RPGRIP1L, ZFHX3 (PMID 16412265)
- ERCC4, FANCD2, FANCF, FANCI (PMID 24124520)
- CCNA1, CDK2, PCNA (PMID 20460749)
- CCNA2, CDKN1A, MYC (PMID 21215801)
- MMP9, SNAI1, VIM (PMID 33760381)
- DRD1 (PMID 20132239)
- IL2RA (PMID 7593202)

Ouabain affects the expression of protein:
- A2M, ACAA2, ACTA2, ADH1C, ANXA1, ANXA2, ARPC5, ASAH1, ATP5F1A, CALML5, CNPY2, DSG1, DUT, ECHS1, EIF3K, FH, GC, HNRNPA2B1, HPCAL1, HRG, HSPD1, LGALS1, MDH2, PFDN5, PFN1, PSMB6, RPA3, S100A13, TPI1, TPT1, TXN (PMID 17268060)

Ouabain results in increased expression of protein:
- AIFM1, APAF1, ATF6B, CAMK2B, CASP4, CDKN1A, DDIT3, EIF2A, ENDOG, FADD, FAS, FASLG, HSPA5, TNFRSF10A, TNFRSF10B (PMID 31436044)
- CANX, ECE1, LGALS1, PDCD6, RAB11B (PMID 18247327)
- ATP1A1, ATP1A3 (PMID 19995221)
- BAX, CASP3 (PMID 17096883)
- ABCB1 (PMID 19647009)
- MYC (PMID 9653513)
- MYL12A (PMID 17268060)

Ouabain results in increased expression of mRNA:
- CDH1, DNAJA3, HEY1, ID2, MAP2K6, NECTIN4, RHOH, SHC3, TGFBR3 (PMID 28795476)
- ARRB1, FARS2, FKBP7, GLRB, GTPBP6, KCND2 (PMID 16412265)
- ATP1A1, ATP1A2, ATP1A3 (PMID 19995221)
- IL6, IL6R, TWIST1 (PMID 33760381)
- ABCB1 (PMID 19647009)
- CDKN1A (PMID 20460749)

Ouabain results in decreased expression of protein:
- BCL2, BCL2L1, BRCA1, CDK6, MGMT, PRKDC (PMID 31436044)
- CDH1, CDH2, GRB2, MMP9, SOS1 (PMID 28795476)
- CDK2, CDKN1A, MYC, PCNA (PMID 21215801)
- CLDN1, PFN1 (PMID 18247327)

Ouabain results in decreased phosphorylation of protein:
- EGFR, JUN, MAPK1, MAPK3 (PMID 28795476)
- ATR (PMID 31436044)

Ouabain binds to protein:
- ATP1A1, ATP1A2, ATP1A3 (PMID 12479229)

Ouabain results in increased cleavage of protein:
- ROCK1, ROCK2 (PMID 20661774)
- PARP1 (PMID 24124520)

Ouabain results in increased phosphorylation of protein:
- ATM, H2AX (PMID 31436044)

Ouabain affects the localization of protein:
- BAX (PMID 18247327)
- HIF1A (PMID 19647009)

Ouabain results in increased activity of protein:
- CASP3 (PMID 11435898)
- HIF1A (PMID 19647009)

Ouabain results in decreased expression of:
- IL2RB (PMID 7593202)

Ouabain results in increased secretion of protein:
- IL6 (PMID 33760381)

Ouabain results in decreased activity of protein:
- KCNH2 (PMID 21158687)

Ouabain results in decreased expression of protein modified form:
- KCNH2 (PMID 19139152)

Interactions in context:
- 2-(2-(4-(4-nitrobenzyloxy)phenyl)ethyl)isothiourea methanesulfonate inhibits the reaction [Ouabain results in increased expression of ABCB1 protein] (PMID 19647009)
- 3-(5'-hydroxymethyl-2'-furyl)-1-benzylindazole inhibits the reaction [Ouabain results in increased expression of ABCB1 mRNA] (PMID 19647009)
- 3-(5'-hydroxymethyl-2'-furyl)-1-benzylindazole inhibits the reaction [Ouabain results in increased expression of ABCB1 protein] (PMID 19647009)
- KN 93 inhibits the reaction [Ouabain results in increased expression of ABCB1 protein] (PMID 19647009)
- [Ouabain results in increased expression of ABCB1] which results in decreased susceptibility to Doxorubicin (PMID 19647009)
- Ouabain inhibits the reaction [[ATP12A protein co-treated with ATP4B protein] results in increased uptake of Rubidium] (PMID 8853415)
- Lithium inhibits the reaction [Ouabain results in increased expression of ATP1A1 mRNA] (PMID 19995221)
- Lithium inhibits the reaction [Ouabain results in increased expression of ATP1A1 protein] (PMID 19995221)
- Lithium inhibits the reaction [Ouabain results in increased expression of ATP1A2 mRNA] (PMID 19995221)
- ATP1A3 protein binds to Ouabain (PMID 24631656)
- Potassium Chloride inhibits the reaction [ATP1A3 protein binds to Ouabain] (PMID 24631656)
- Ouabain inhibits the reaction [HSPD1 protein binds to BAX protein] (PMID 18247327)
- Ouabain results in increased activity of and results in increased cleavage of CASP3 protein (PMID 31436044)
- Ouabain results in increased expression of and results in increased activity of CASP8 protein (PMID 31436044)
- Ouabain results in increased expression of and results in increased activity of CASP9 protein (PMID 31436044)
- Ouabain results in decreased expression of and affects the localization of CYC1 protein (PMID 18247327)
- Ouabain results in decreased expression of and results in increased phosphorylation of DRD1 protein (PMID 20132239)
- Ouabain results in increased expression of and results in increased phosphorylation of EIF2AK3 protein (PMID 31436044)
- Ouabain inhibits the reaction [Mitomycin results in increased expression of and affects the ubiquitination of FANCD2 protein] (PMID 24124520)
- SB 203580 inhibits the reaction [Ouabain inhibits the reaction [Mitomycin results in increased expression of and affects the ubiquitination of FANCD2 protein]] (PMID 24124520)
- Ouabain inhibits the reaction [Mitomycin results in increased expression of and affects the ubiquitination of FANCI protein] (PMID 24124520)
- 2-(2-(4-(4-nitrobenzyloxy)phenyl)ethyl)isothiourea methanesulfonate inhibits the reaction [Ouabain affects the localization of HIF1A protein] (PMID 19647009)
- 2-(2-(4-(4-nitrobenzyloxy)phenyl)ethyl)isothiourea methanesulfonate inhibits the reaction [Ouabain results in increased phosphorylation of HIF1A protein] (PMID 19647009)
- 3-(5'-hydroxymethyl-2'-furyl)-1-benzylindazole inhibits the reaction [Ouabain affects the localization of HIF1A protein] (PMID 19647009)
- KN 93 inhibits the reaction [Ouabain affects the localization of HIF1A protein] (PMID 19647009)
- KN 93 inhibits the reaction [Ouabain results in increased phosphorylation of HIF1A protein] (PMID 19647009)
- Ouabain results in increased phosphorylation of and results in increased expression of HIF1A protein (PMID 19647009)
- Ouabain results in decreased expression of and affects the localization of HSPD1 protein (PMID 18247327)
- Ouabain inhibits the reaction [KCNH2 protein results in increased transport of Thallium] (PMID 21158687)
- LSS protein results in increased abundance of Ouabain (PMID 21106941)
- Ouabain inhibits the reaction [palytoxin results in increased phosphorylation of and results in increased activity of MAPK7 protein] (PMID 19716839)
- Ouabain results in decreased expression of and results in decreased phosphorylation of MDM2 protein (PMID 31436044)
- Ouabain results in decreased expression of and results in decreased activity of MMP2 protein (PMID 28795476)
- Mitomycin promotes the reaction [Ouabain results in increased cleavage of PARP1 protein] (PMID 24124520)
- Ouabain promotes the reaction [Mitomycin results in increased cleavage of PARP1 protein] (PMID 24124520)
- benzoylcarbonyl-aspartyl-glutamyl-valyl-aspartyl-fluoromethyl ketone inhibits the reaction [Ouabain results in increased cleavage of ROCK1 protein] (PMID 20661774)
- benzoylcarbonyl-valyl-aspartyl-valyl-alanyl-aspartyl-fluoromethyl ketone inhibits the reaction [Ouabain results in increased cleavage of ROCK2 protein] (PMID 20661774)
- Ouabain inhibits the reaction [SGK1 protein results in increased transport of Potassium] (PMID 12590200)
- Ouabain inhibits the reaction [SGK2 protein results in increased transport of Potassium] (PMID 12590200)
- Ouabain inhibits the reaction [SGK3 protein results in increased transport of Potassium] (PMID 12590200)
- Ouabain inhibits the reaction [SLC16A1 protein results in increased uptake of Lactic Acid] (PMID 15804185)
- Ouabain inhibits the reaction [SLC5A5 protein results in increased uptake of Sodium Iodide] (PMID 12541134)
- Ouabain inhibits the reaction [SLC5A6 protein results in increased transport of Biotin] (PMID 15561972)
- Ouabain results in decreased expression of and results in increased phosphorylation of TP53 protein (PMID 31436044)

Effects on cell and tissue processes:
- Ouabain inhibits the reaction [Indican results in increased aerobic respiration], in Kidney Tubules, Proximal, Cells, Cultured (PMID 20519374)
- Ouabain results in increased apoptotic DNA fragmentation, in Blood, Lymphocytes (PMID 9653513)
- Ouabain results in increased apoptotic DNA fragmentation, in Sympathetic Nervous System, Cell Line, Tumor (PMID 12180275)
- aspartyl-glutamyl-valyl-aspartal inhibits the reaction [Ouabain results in increased apoptotic process], in Prostate, Myocytes, Smooth Muscle, Cells, Cultured (PMID 11435898)
- ATP1A1 protein promotes the reaction [Ouabain results in increased apoptotic process], in Hep G2 Cells (PMID 20460749)
- Ouabain affects apoptotic process, in Cell Line, Tumor (PMID 10812392)
- Ouabain promotes the reaction [FAS protein affects apoptotic process], in Blood, Lymphocytes, Cells, Cultured (PMID 15895164)
- Ouabain promotes the reaction [Rotenone results in increased apoptotic process], in Jurkat Cells (PMID 19442964)
- Ouabain promotes the reaction [squamocin results in increased apoptotic process], in Jurkat Cells (PMID 19442964)
- [Ouabain results in increased abundance of Calcium] which results in increased apoptotic process, in Prostate, Cell Line, Tumor (PMID 10919654)
- Ouabain results in increased apoptotic process, in Blood, Lymphocytes (PMID 9653513)
- Ouabain results in increased apoptotic process, in Cell Line (PMID 10812392)
- Ouabain results in increased apoptotic process, in Sympathetic Nervous System, Cell Line, Tumor (PMID 12180275)
- Ouabain results in increased apoptotic process, in Jurkat Cells (PMID 17096883, 17495020)
- Ouabain results in increased apoptotic process, in Hep G2 Cells (PMID 20460749, 21215801)
- Ouabain results in increased apoptotic process, in Umbilical Cord, Endothelial Cells, Cells, Cultured (PMID 20661774)
- Ouabain results in increased apoptotic process, in Prostate, Myocytes, Smooth Muscle, Cells, Cultured (PMID 11435898)
- Ouabain results in increased apoptotic process, in Umbilical Veins, Endothelial Cells, Cells, Cultured (PMID 17268060)
- Ouabain results in increased apoptotic process, in Prostate, Cell Line, Tumor (PMID 10919654, 31436044)
- Y 27632 inhibits the reaction [Ouabain results in increased apoptotic process], in Umbilical Cord, Endothelial Cells, Cells, Cultured (PMID 20661774)
- ATP1A1 protein promotes the reaction [Ouabain results in increased calcium-mediated signaling], in Hep G2 Cells (PMID 20460749)
- Ouabain results in increased calcium-mediated signaling, in Hep G2 Cells (PMID 20460749, 21215801)
- ATP1A1 protein promotes the reaction [Ouabain results in decreased cell cycle], in Hep G2 Cells (PMID 20460749)
- Ouabain affects cell cycle, in T-Lymphocytes (PMID 7593202)
- Ouabain results in decreased cell cycle, in Hep G2 Cells (PMID 20460749, 21215801)
- Ouabain results in increased cell death, in Bone and Bones, Cell Line, Tumor (PMID 28795476)
- Ouabain results in decreased cell migration, in Thyroid Gland, Cell Line, Tumor (PMID 33760381)
- MAPK1 protein inhibits the reaction [Ouabain results in decreased cell population proliferation], in Hep G2 Cells (PMID 21215801)
- Ouabain inhibits the reaction [IL2 protein results in increased cell population proliferation], in Blood, Lymphocytes (PMID 9653513)
- Ouabain results in decreased cell population proliferation, in Hep G2 Cells (PMID 20460749, 21215801)
- Ouabain results in decreased cell population proliferation, in Muscle, Smooth, Vascular, Cells, Cultured (PMID 12763871)
- Ouabain results in increased cell population proliferation, in T-Lymphocytes (PMID 7593202)
- Ouabain results in increased cell population proliferation, in Prostate, Myocytes, Smooth Muscle, Cells, Cultured (PMID 11435898)
- Ouabain results in increased cell population proliferation, in Muscle, Smooth, Vascular, Cells, Cultured (PMID 12763871)
- Ouabain results in increased cell population proliferation, in Umbilical Veins, Endothelial Cells, Cells, Cultured (PMID 17268060)
- Ouabain results in decreased cellular metabolic process, in Prostate, Cell Line, Tumor (PMID 31436044)
- Ouabain results in decreased cellular metabolic process, in Thyroid Gland, Cell Line, Tumor (PMID 33760381)
- Ouabain results in decreased cellular metabolic process, in Thyroid Gland, Cell Line (PMID 33760381)
- Ouabain results in increased cellular response to DNA damage stimulus, in Prostate, Cell Line, Tumor (PMID 31436044)
- [Ouabain results in increased negative regulation of mitotic cell cycle] which results in decreased G0 to G1 transition, in Thyroid Gland, Cell Line, Tumor (PMID 33760381)
- [Ouabain results in increased negative regulation of mitotic cell cycle] which results in decreased G0 to G1 transition, in Thyroid Gland, Cell Line (PMID 33760381)
- [Ouabain results in increased negative regulation of mitotic cell cycle] which results in increased G0 to G1 transition, in Prostate, Cell Line, Tumor (PMID 31436044)
- [Ouabain results in increased negative regulation of mitotic cell cycle] which results in increased G2/M transition of mitotic cell cycle, in Thyroid Gland, Cell Line, Tumor (PMID 33760381)
- [Ouabain results in increased negative regulation of mitotic cell cycle] which results in increased G2/M transition of mitotic cell cycle, in Thyroid Gland, Cell Line (PMID 33760381)
- Ouabain results in decreased glycolytic process, in Erythrocytes (PMID 125326)
- Ouabain results in increased histamine secretion mediated by immunoglobulin, in Blood (PMID 8885810)
- [Ouabain results in increased negative regulation of mitotic cell cycle] which results in increased mitotic S phase, in Thyroid Gland, Cell Line (PMID 33760381)
- Ouabain results in increased negative regulation of mitotic cell cycle, in Prostate, Cell Line, Tumor (PMID 31436044)
- Ouabain results in increased negative regulation of mitotic cell cycle, in Thyroid Gland, Cell Line, Tumor (PMID 33760381)
- Ouabain results in increased negative regulation of mitotic cell cycle, in Thyroid Gland, Cell Line (PMID 33760381)
- Ouabain results in increased positive regulation of cell death, in Stem Cells, Cells, Cultured (PMID 7565889)
- Piperonyl Butoxide inhibits the reaction [Ouabain results in increased positive regulation of cell death], in Stem Cells, Cells, Cultured (PMID 7565889)
- Ouabain inhibits the reaction [Silver Nitrate results in increased positive regulation of necrotic cell death], in A549 Cells (PMID 32367270)
- Ouabain results in increased reactive oxygen species biosynthetic process, in Prostate, Cell Line, Tumor (PMID 31436044)
- [Ouabain results in increased reactive oxygen species biosynthetic process] which results in increased abundance of Reactive Oxygen Species, in Prostate, Cell Line, Tumor (PMID 31436044)
- Ouabain affects regulation of action potential, in Motor Neurons, Human Embryonic Stem Cells, Cells, Cultured (PMID 36511510)
- Ouabain affects regulation of mitochondrial membrane potential, in Prostate, Cell Line, Tumor, Mitochondria (PMID 31436044)
- [Ouabain co-treated with Mitogens] affects regulation of mitochondrial membrane potential, in Blood, Lymphocytes, Cells, Cultured (PMID 15895164)
- Ouabain results in decreased renal water transport, in Kidney Tubules, Proximal, Cell Line (PMID 24907557)
- Ouabain inhibits the reaction [tin protoporphyrin IX results in increased transepithelial chloride transport], in Caco-2 Cells (PMID 17215323)
- Ouabain results in decreased transepithelial chloride transport, in Caco-2 Cells (PMID 17215323)
- Ouabain results in decreased transepithelial water transport, in Kidney Tubules, Proximal, Cell Line, Transformed (PMID 31076804)
- Barium promotes the reaction [Ouabain inhibits the reaction [Potassium Chloride results in increased vasodilation]], in Coronary Vessels (PMID 21076023)
- Ouabain inhibits the reaction [Potassium Chloride results in increased vasodilation], in Coronary Vessels (PMID 21076023)
- Ouabain results in decreased wound healing, spreading of cells, in Bone and Bones, Cell Line, Tumor (PMID 28795476)
